2-phosphosulfolactate phosphatase
KEGG ortholog K05979
Symbol: comB
EC: 3.1.3.71

[Reactions catalysed]
  (2R)-O-Phospho-3-sulfolactate + H2O <=> (2R)-3-Sulfolactate + Orthophosphate (R05789)

[Pathways]
  Methane metabolism (map00680)
  Metabolic pathways (map01100)
  Microbial metabolism in diverse environments (map01120)
  Biosynthesis of cofactors (map01240)

[Modules]
  Coenzyme M biosynthesis (M00358)

[Functional classification]
  Enzymes > 3. Hydrolases > 3.1  Acting on ester bonds > 3.1.3  Phosphoric-monoester hydrolases > 3.1.3.71  2-phosphosulfolactate phosphatase

[Genes in model organisms]
  Bacillus subtilis subsp. subtilis 168: yitC
  Synechocystis sp. PCC 6803: slr1718

[Cross-references]
  COG: COG2045
  GO: 0050532

[References]
  Graham DE et al. Identification of coenzyme M biosynthetic 2-phosphosulfolactate phosphatase. A member of a new class of Mg(2+)-dependent acid phosphatases. Eur J Biochem 268:5176-88 (2001) doi:10.1046/j.0014-2956.2001.02451.x
